Candidate Homo sapiens genes, from OCR of the figure and alias matching: PPIA, BSG, MMP9, NFKB1, NFKB2, REL, RELA, RELB, ACSM3

Caption: CypA signal in pericytes induce rapid BBB disruption via CD147/NF-κB/MMP9 pathway after SAH
Paper: Cyclophilin a signaling induces pericyte-associated blood-brain barrier disruption after subarachnoid hemorrhage. Pengyu Pan, et al. J Neuroinflammation. 2020;17:16. PMC6954572, F10
Pathway figure: CypA signal in pericytes induce rapid BBB disruption via CD147/NFKB/MMP9 pathway after SAH
